Xmrks the Spot: Fish Models for Investigating Epidermal Growth Factor Receptor Signaling in Cancer Research
Xmrks the Spot: Fish Models for Investigating Epidermal Growth Factor Receptor Signaling in Cancer Research. Jerry D. Monroe, et al. Cells. 2021 May;10(5):1132. PMC8150686, F2

Xmrk signaling in the zebrafish hepatocellular carcinoma model. In transgenic zebrafish models of HCC, Xmrk signals through kinases and transcription factors that modulate liver cancer progression. PI3K activation may modulate apoptosis through the mechanistic target of rapamycin (mTOR), although mTOR expression may be decreased in HCC, making its effect on apoptosis uncertain. STAT5 signaling can promote proliferation, as does MAPK via activation of extracellular signal-regulated kinases (ERK). MAPK also has a dual role in signaling through the transcription factors, Snail and Slug, to inhibit E-cadherin activity. The formation of focal adhesions is increased through a pathway that is currently uncharacterized. Xmrk is also associated with increased expression of the tumor suppressor, p53, and the Fas receptor (FasR), which regulates apoptosis during HCC, but the details of their associated signaling mechanisms are not currently understood.

Candidate Homo sapiens genes, from OCR of the figure and alias matching: MTOR, TP53, CDH1
